Organism: Mus musculus

Components:
1. Tecpr1 (Tectonin beta-propeller repeat-containing protein 1, UniProt Q80VP0)
2. Atg5 (Autophagy protein 5, UniProt Q99J83)
3. Atg12 (Ubiquitin-like protein ATG12, UniProt Q9CQY1)

Evidence: biological system reconstruction evidence based on inference from background scientific knowledge used in manual assertion (ECO:0005547)
References: PMID 25787994

Complex: ATG5-ATG12-TECPR1 complex
Complex Portal accession: CPX-360

Essential for autophagy during nutrient deprivation, a catabolic process that sequesters undesired cellular material into autophagosomes for delivery to lysosomes for degradation. Once autophagosome formation is completed, the autophagosome docks lysosomes in order to degrade cellular cargoes by fusion. At this point, the surrounding acidic condition drives Atg5 to change its binding partner from Atg16l1 to Tecpr1. Binding of the Atg12-Atg5 conjugate to a region of Tecpr1 frees an auto-inhibition of the PH domain within this protein. This domain is then freed to attach to a phosphatidylinositol 3-phosphate molecule of the autophagosomal membrane, thus tethering the autophagosome to a lysosome. These 2 vesicles will then undergo SNARE-mediated fusion to form an autolysosome.

Properties: Atg12 is constitutively conjugated to Atg5, via a glycyl-lysine isopeptide.

Gene Ontology: protein-containing complex (GO:0032991); macroautophagy (GO:0016236); regulation of autophagosome maturation (GO:1901096); phosphatidylinositol-3-phosphate binding (GO:0032266)